(N-acetylgalactosaminyl)2-N,N'-diacetylbacillosaminyl-diphospho-di-trans,octa-cis-undecaprenol (cpd24253) in ModelSEED biochemistry

formula C81H132N4O21P2, charge -2, mass 1560.0; SMILES CC(=O)N[C@H]1[C@@H](O[C@@H]2[C@@H](NC(C)=O)[C@@H](OP(=O)([O-])OP(=O)([O-])OC/C=C(/C)CC/C=C(/C)CC/C=C(/C)CC/C=C(/C)CC/C=C(/C)CC/C=C(/C)CC/C=C(/C)CC/C=C(\C)CC/C=C(\C)CC/C=C(\C)CCC=C(C)C)O[C@H](C)[C@H]2NC(C)=O)O[C@H](CO)[C@H](O[C@H]2O[C@H](CO)[C@H](O)[C@H](O)[C@H]2NC(C)=O)[C@@H]1O; InChIKey YKMPJLRXZZMPEK-PTNPFIJJSA-L

Synonyms: (N-acetylgalactosaminyl)2-N,N'-diacetylbacillosaminyl-diphospho-tri-trans,hepta-cis-undecaprenol; 2-acetamido-2-deoxy-alpha-D-galactopyranosyl-(1->4)-2-acetamido-2-deoxy-alpha-D-galactopyranosyl-(1->3)-2,4-diacetamido-2,4,6-trideoxy-1-O-{[({[(2Z,6Z,10Z,14Z,18Z,22Z,26Z,30E,34E,38E)-3,7,11,15,19,23,27,31,35,39,43-undecamethyltetratetraconta-2,6,10,14,18,22,26,30,34,38,42-undecaen-1-yl]oxy}phosphinato)oxy]phosphinato}-alpha-D-glucopyranose; GalNAc-alpha-(1->4)-GalNAc-alpha-(1->3)-diNAcBac-PP-tritrans,heptacis-undecaprenol; N-acetyl-D-galactosaminyl-alpha-(1->4)-N-acetyl-D-galactosaminyl-alpha-(1->3)-N,N'-diacetyl-alpha-D-bacillosaminyl-diphospho-tritrans,heptacis-undecaprenol; N-acetyl-alpha-D-galactosaminyl-(1->4)-N-acetyl-alpha-D-galactosaminyl-(1->3)-N,N'-diacetyl-alpha-D-bacillosaminyl-tri-trans,heptacis-undecaprenyl diphosphate; N-acetyl-alpha-D-galactosaminyl-(1->4)-N-acetyl-alpha-D-galactosaminyl-(1->3)-N,N'-diacetyl-alpha-D-bacillosaminyl-tritrans,heptacis-undecaprenyl diphosphate; N-acetyl-alpha-D-galactosaminyl-(1->4)-N-acetyl-alpha-D-galactosaminyl-(1->3)-N,N'-diacetyl-alpha-D-bacillosaminyl-tritrans,heptacis-undecaprenyl diphosphate(2-); N-acetylgalactosaminyl-alpha1,4-N-acetylgalactosaminyl-alpha1,3-N,N'-diacetylbacillosaminyl-alpha1-diphospho-di-trans,octa-cis-undecaprenol

MetaCyc CPD-14257; ChEBI 68651

Formed in:
- UDP-N-acetyl-D-galactosamine + N-acetylgalactosaminyl-alpha1,3-N,N'-diacetylbacillosaminyl-alpha1-diphospho-di-trans,octa-cis-undecaprenol <=> UDP + H+ + (N-acetylgalactosaminyl)2-N,N'-diacetylbacillosaminyl-diphospho-di-trans,octa-cis-undecaprenol (rxn23525, EC 2.4.1.-)
- N-acetylgalactosaminyl-alpha1,3-N,N'-diacetylbacillosaminyl-alpha1-diphospho-di-trans,octa-cis-undecaprenol + UDP-GalNAc <=> UDP + H+ + (N-acetylgalactosaminyl)2-N,N'-diacetylbacillosaminyl-diphospho-di-trans,octa-cis-undecaprenol (rxn42361, EC 2.4.1.291)
Consumed in:
- 3 UDP-N-acetyl-D-galactosamine + (N-acetylgalactosaminyl)2-N,N'-diacetylbacillosaminyl-diphospho-di-trans,octa-cis-undecaprenol <=> 3 UDP + 3 H+ + (N-acetylgalactosaminyl)5-N,N'-diacetylbacillosaminyl-diphospho-di-trans,octa-cis-undecaprenol (rxn23526, EC 2.4.1.-)
- (N-acetylgalactosaminyl)2-N,N'-diacetylbacillosaminyl-diphospho-di-trans,octa-cis-undecaprenol + 3 UDP-GalNAc <=> 3 UDP + 3 H+ + (N-acetylgalactosaminyl)5-N,N'-diacetylbacillosaminyl-diphospho-di-trans,octa-cis-undecaprenol (rxn48088, EC 2.4.1.292)
- (N-acetylgalactosaminyl)2-N,N'-diacetylbacillosaminyl-diphospho-di-trans,octa-cis-undecaprenol + 3 UDP-GalNAc <=> 3 UDP + 3 H+ + [alpha-D-GalNAc-(1->4)]4-alpha-D-GalNAc-(1->3)-alpha-D-diNAcBac-tri-trans,hepta-cis-undecaprenyl diphosphate (rxn50280)